PTP4A3 (Homo sapiens): relations recorded in NCI Pathway Interaction Database
Pathway Commons derived these pairs by rule from the database's reactions. Any PMIDs belong to those reactions, and may not test the pair.

PTP4A3 catalyses a step that precedes the step catalysed by CD247 [PMID 1883394, 8125934, 9846481, 10677043, 11287959, 11355880 and 11 more]; CD3D [PMID 1883394, 8125934, 9846481, 10677043, 11287959, 11355880 and 11 more]; CD3E [PMID 1883394, 8125934, 9846481, 10677043, 11287959, 11355880 and 11 more]; CD3G [PMID 1883394, 8125934, 9846481, 10677043, 11287959, 11355880 and 11 more]; CD4 [PMID 1883394, 8125934, 9846481, 10677043, 11287959, 11355880 and 11 more]; CNGA1 [PMID 1883394, 8125934, 9846481, 10677043, 11287959, 11355880 and 11 more]; CNGA3 [PMID 1883394, 8125934, 9846481, 10677043, 11287959, 11355880 and 11 more]; CNGB1 [PMID 1883394, 8125934, 9846481, 10677043, 11287959, 11355880 and 11 more]; CNGB3 [PMID 1883394, 8125934, 9846481, 10677043, 11287959, 11355880 and 11 more]; FLNA [PMID 1883394, 8125934, 9846481, 10677043, 11287959, 11355880 and 11 more]; GNAI1 [PMID 1883394, 8125934, 9846481, 10677043, 11287959, 11355880 and 11 more]; GNAI2 [PMID 1883394, 8125934, 9846481, 10677043, 11287959, 11355880 and 11 more]; GNAI3 [PMID 1883394, 8125934, 9846481, 10677043, 11287959, 11355880 and 11 more]; GNAO1 [PMID 1883394, 8125934, 9846481, 10677043, 11287959, 11355880 and 11 more]; GNAZ [PMID 1883394, 8125934, 9846481, 10677043, 11287959, 11355880 and 11 more]; HLA-DRA [PMID 1883394, 8125934, 9846481, 10677043, 11287959, 11355880 and 11 more]; HLA-DRB1 [PMID 1883394, 8125934, 9846481, 10677043, 11287959, 11355880 and 11 more]; IFNG [PMID 1883394, 8125934, 9846481, 10677043, 11287959, 11355880 and 11 more]; IFNGR1 [PMID 1883394, 8125934, 9846481, 10677043, 11287959, 11355880 and 11 more]; JAK1 [PMID 1883394, 8125934, 9846481, 10677043, 11287959, 11355880 and 11 more]; JAK2 [PMID 1883394, 8125934, 9846481, 10677043, 11287959, 11355880 and 11 more]; LCK [PMID 1883394, 8125934, 9846481, 10677043, 11287959, 11355880 and 11 more]; ORAI1 [PMID 1883394, 8125934, 9846481, 10677043, 11287959, 11355880 and 11 more]; PRKCQ [PMID 1883394, 8125934, 9846481, 10677043, 11287959, 11355880 and 11 more]; SH3BP2 [PMID 1883394, 8125934, 9846481, 10677043, 11287959, 11355880 and 11 more].
PTP4A3 catalyses a step that precedes the step catalysed by TRAC [PMID 1883394, 8125934, 9846481, 10677043, 11287959, 11355880 and 11 more]; TRBC1 [PMID 1883394, 8125934, 9846481, 10677043, 11287959, 11355880 and 11 more]; TRPC3 [PMID 1883394, 8125934, 9846481, 10677043, 11287959, 11355880 and 11 more]; TRPC6 [PMID 1883394, 8125934, 9846481, 10677043, 11287959, 11355880 and 11 more]; TRPV6 [PMID 1883394, 8125934, 9846481, 10677043, 11287959, 11355880 and 11 more]; ZAP70 [PMID 1883394, 8125934, 9846481, 10677043, 11287959, 11355880 and 11 more].